Caption: Scheme for phosphatidylethanolamine (PE) synthesis in mitochondria and the endoplasmic reticulum (ER) in yeast. CDP, cytidine diphosphate; Cho, choline; ETA, ethanolamine; p-ETA/p-Cho, phosphorylated ETA/choline; PM, plasma membrane. EKI1, ETA kinase; ECT1, ETA-phosphate cytidylytransferase; EPT1, ETA/Cho phosphotransferase. This figure was taken from Wang et al.
Paper: Lipid disequilibrium in biological membranes, a possible pathway to neurodegeneration . Stephan N. Witt. Commun Integr Biol. 2014 Dec;7(6):e993266. PMC4594524, F1
Pathway figure: Scheme for phosphatidylethanolamine (PE) synthesis in mitochondria and the endoplasmic reticulum (ER) in yeast
